Reaction class: C1a-C1x:*-C1z:C1b-C1x; C5a-C1z:O5a+*+*-*+C1x+N1a:C1b+C6a-C1x+C6a
KEGG reaction class RC00419 (atom-type changes at the reaction centre, the different atoms and the matched atoms)

Substrate-product pairs:
  2-Oxobutanoate / 1-Aminocyclopropane-1-carboxylate

Reactions:
  1-Aminocyclopropane-1-carboxylate + H2O <=> 2-Oxobutanoate + Ammonia (R00997)

Pathways:
  Cysteine and methionine metabolism (rn00270)
  Metabolic pathways (rn01100)

Orthologs:
  1-aminocyclopropane-1-carboxylate deaminase [EC:3.5.99.7] (K01505)
